Relations of Homo sapiens LIPG in HumanCyc, through Pathway Commons
Pathway Commons derived these pairs by rule from the database's reactions. Any PMIDs belong to those reactions, and may not test the pair.

LIPG catalyses a step that follows the step catalysed by DGAT1; DGAT2; MOGAT1; MOGAT3.
LIPG catalyses a step that precedes the step catalysed by AGK; CEPT1 [PMID 10191259]; DGAT1; DGAT2; DGKA; DGKB; DGKD; DGKE; DGKG; DGKH; DGKI; DGKK; DGKQ; DGKZ; MOGAT1; MOGAT3; SELENOI [PMID 17132865].